Caption: Biosynthetic pathway of AFs [,].
Paper: Aflatoxin Biosynthesis, Genetic Regulation, Toxicity, and Control Strategies: A Review. Rahim Khan, et al. J Fungi (Basel). 2021 Aug;7(8):606. PMC8397101, F2
Pathway figure: Aflatoxin Biosynthesis, Genetic Regulation, Toxicity, and Control Strategies: A Review
